Formyltetrahydroformate biosynthesis
Source: PANTHER, through Pathway Commons. Organism: Homo sapiens.
The pairs below are inferred automatically from reactions and complexes. Any citations are for those, not for the pair itself.

Binary relations derived from the pathway's reactions:
- MTHFD1L catalyses a step that precedes the step catalysed by MTHFD2 [PMID 8218174, 12937168, 16171773, 18804703].
- MTHFD2 catalyses a step that precedes the step catalysed by MTHFD1L [PMID 8218174, 12937168].
- TYMS catalyses a step that precedes the step catalysed by DHFR2 [PMID 2248959, 2656695, 6323448, 11278511, 21876188]; DHFR [PMID 2243092, 2656695, 6323448, 6504041, 14967037].
- 7,8-dihydroxyflavone is consumed under control of DHFR, DHFR2, TYMS.
- homocysteine is consumed under control of MTR [PMID 20532609].
- dUMP is consumed under control of TYMS.
- 7,8-dihydroxyflavone is used to produce tetrahydrofolate.
- 10-formyltetrahydrofolic acid is used to produce formate, tetrahydrofolate.
- homocysteine is used to produce L-methionine, tetrahydrofolate.
- dUMP is used to produce 7,8-dihydroxyflavone, dTMP.
- glutamate(2-) is used to produce 7,8-dihydroxyflavone.
- Each of DHFR, DHFR2 controls production of tetrahydrofolate.
- Each of MTHFD1L, MTHFD2 controls production of 10-formyltetrahydrofolic acid.
- MTR controls production of L-methionine [PMID 8968736, 9013615]; tetrahydrofolate.
- TYMS controls production of 7,8-dihydroxyflavone, dTMP, tetrahydrofolate.

Genes (6): DHFR, DHFR2, MTHFD1L, MTHFD2, MTR, TYMS
Small molecules (9): 10-formyltetrahydrofolic acid; 7,8-dihydroxyflavone; L-methionine; dTMP; dUMP; formate; glutamate(2-); homocysteine; tetrahydrofolate